MNXR184791: reaction in the MetaNetX namespace

Reaction: carbon monoxide(1+) (MNXM726638) + a very long-chain alkane = a very-long-chain fatty aldehyde (MNXM96241)
Not balanced or not checked.
Compounds:
- carbon monoxide(1+) (MNXM726638; chebi:58072), CHO, charge 1, SMILES [H]C#[O+]
- a very long-chain alkane (named as in the source reaction)
- a very-long-chain fatty aldehyde (MNXM96241; metacycM:Very-Long-Chain-Aldehydes), C23H45O*, charge 0, SMILES [*]CCCCCCCCCCCCCCCCCCCCCCC=O

The same reaction in each source database:
- ModelSEED rxn42784: Very-Long-Chain-Aldehydes = CO + Very-Long-Chain-Alkanes
